# POU4F2 (POU class 4 homeobox 2)

Organism: Homo sapiens
Source: OmniPath curated transcription factor targets

Targets, with the resources that list them (2):
- HSP90AA1 (heat shock protein 90 alpha family class A member 1): CollecTRI, DoRothEA, GEREDB, TRRUST; PMID 15818685
- CCND1 (cyclin D1): CollecTRI, DoRothEA, DoRothEA-A, GEREDB, GOA, HTRI, HTRIdb, TRRUST; PMID 17637757
